Automatic matches of the figure's words to Homo sapiens gene names (unchecked): FAT1, TG, SAA2, CCL2, TNF, IL6, CENPM, CD36, HSD11B1, ALB, APOA1, APOA2, APOE, CLU, MBTPS1, SAA1, SAA4, NELFCD, PRKAA1, PRKAA2, PRKAB1, PRKAB2, PRKAG1, PRKAG2, PRKAG3, ANGPT2, VPS51, ALDOA, ALDOB, ALDOC, IL1B

Caption: Panel A: Overview of the interaction between inflammation and the components of metabolic syndrome. When caloric intake exceeds metabolic energy demand, the level of saturated fat and glucose rise in blood. This excess caloric intake is converted into TG’s which are stored in the adipose tissue of visceral fat. Adipocytes release free fatty acids and inflammatory mediators such as IL-1, IL-6, and TNF-α which can cause insulin resistance. Adipocytes release MCP-1 which attracts macrophages and causes local inflammation and release of further cytokines. Adipocytes can contribute to insulin resistance and hypertension through the production of angiotensin and aldosterone. FFAs in the plasma are taken up by the liver and packed into TG rich VLDL, which leads to lower levels of HDL-C and a dysfunctional HDL which reduces reverse cholesterol transport and increases oxLDL and MCP-1. Dysfunctional HDL also can modulate T cells through inhibiting Treg and promoting pro-inflammatory Th1 and Th17 cell production. Dysfunctional HDL can increase blood glucose levels through reducing AMPK levels and can lead to vasoconstriction of blood vessels through reducing NO levels. FFAs have a similar effect on blood vessels through the production of oxidative stress and reactive oxygen species which reduce NO, increase ADMA and increase endothelin, thus causing vasoconstriction and hypertension.Panel B: The intracellular pathways involved in insulin resistance. In insulin sensitive tissue, the activation of the insulin receptor leads to tyrosine phosphorylation of the insulin receptor substrate (IRS). This leads to an increase in PI3K and subsequent activation of Akt. Akt activation leads to the expression of GLUT-4 on the plasma membrane and the transport of glucose into the cell. Akt activation also inhibits Foxo1 and therefore inhibits gluconeogenesis and prevents hyperglycemia. FFA, saturated fatty acids, nod-like receptors and cytokines can impair the intracellular insulin signaling pathway leading to insulin resistance. This occurs through different kinases which increase serine phosphorylation and decrease tyrosine phosphorylation of IRS-1. Binding of interleukins, TNF-α or angiotensin, to their respective receptors activates IKK-β/NF-κB and leads to abnormal phosphorylation of IRS. In addition, IL R activation can lead to abnormal phosphorylation of IRS directly through MAPK. Overexpression of GRK2 causes insulin resistance by phosphorylating IRS-1. TNF-α can also activate IKK-β/NF-κB through activation of COX-2 and subsequent production of PGE2, PGD2 or LTB4. FFA can bind directly to the NLR or TLR2 or bind to TLR4 after combining with FetA in the plasma. Activation of these receptors leads to activation of NF-κB and IKK-β leading to abnormal phosphorylation of IRS and upregulation of genes of pro-inflammatory cytokines or proteins involved in thrombosis such as PAI-1 or tissue factor. Omega-3 fatty acids can inhibit the downstream signaling pathway of TLR2/4 through binding to the GPR120 receptor. This produces β-arrestin which inhibits Tak1, a key protein in the signaling pathway of TLR2/4.Akt, protein kinase B; Aldo, aldosterone; AMPK, AMP-activated protein kinase; AngII, angiotensin II; ApoA, apolipoprotein A; ApoJ, apolipoprotein J; ASDMA, asymmetric dimethylarginine; COX2, cyclooxigenase-2; DAG, diacylglycerides; EF, endothelin; FetA, Fetuin A; FFA, free fatty acids; FoxO1, Forkhead box protein O1; Glu, Glucose; GLUT4, glucose transpoter type 4; GPR, G-protein coupled receptor; GRK2, G-protein-coupled receptor kinase 2; HDL, high density lipoprotein; IKK-β, inhibitor of nuclear factor kappa-B kinase subunit β; ILR, interleukin receptor; IRS, insulin receptor substrate; LTB4, Leukotriene B4; MAPK, Mitogen-activated protein kinases; MCP-1, monocyte chemotactic protein-1; NAFLD, non-alcoholic fatty liver disease; NF-κB, Nuclear factor kappa B; NLR, nod-like receptor; NO, nitric oxide; Omega-3 FA, omega 3 fatty acids; oxLDL, oxidized low density lipoprotein; PAI-1, Plasminogen activator inhibitor-1; PGD2, prostaglandin D2; PGE2, prostaglandin E2; PI3K, phosphatidylinositol 3-kinase; PKC, protein kinase C; PON1, paraoxonase1; RCT, reverse cholesterol transport; ROS, reactive oxygen species; S1P, sphingosine 1-phosphate; SAA, serum amyloid A; SFA, saturated fatty acids; SOCS-3, Suppressor of cytokine signaling 3; TF, tissue factor; TG, triglycerides; Th, T helper cells; TLR, toll-like receptor; TNF-α, tumor necrosis factor α, IL, interleukin; Treg, T regulatory cells; VLDL, very low density lipoprotein;
Paper: TARGETING INFLAMMATION IN METABOLIC SYNDROME. Francine K. Welty, et al. Transl Res. 2016 Jan;167(1):257-280. PMC6800061, F1a
Pathway figure: TARGETING INFLAMMATION IN METABOLIC SYNDROME
